Regulator: ZIC2 (Zic family zinc finger 2)
Species: Homo sapiens
Database: CollecTRI2
Regulator class: DNA-binding transcription factor
Content: signed links from curated resources and from text mining of abstracts (ExTRI2); counts in brackets are statements of an increase or a decrease

Activated targets (33):
- ANXA8 (annexin A8): ExTRI2 (2 up, 0 down); PMID 26318045
- APOE (apolipoprotein E): ExTRI2, TFactS, NTNU Curated, DoRothEA_A (5 up, 0 down); PMID 11038359
- BMI1 (BMI1 proto-oncogene, polycomb ring finger): ExTRI2; PMID 32922547
- CALB2 (calbindin 2): ExTRI2; PMID 28972122
- CAMK2A (calcium/calmodulin dependent protein kinase II alpha): NTNU Curated; PMID 16157407
- CD163 (CD163 molecule): ExTRI2; PMID 37479694
- CDH2 (cadherin 2): ExTRI2; PMID 31649488
- CSF1 (colony stimulating factor 1): ExTRI2; PMID 37479694
- CTNNB1 (catenin beta 1): ExTRI2; PMID 37774522, 31649488
- EPCAM (epithelial cell adhesion molecule): ExTRI2; PMID 32922547
- EPHA4 (EPH receptor A4): ExTRI2; PMID 24360543
- EPHB1 (EPH receptor B1): ExTRI2 (3 up, 0 down); PMID 18524895, 26269635, 18417618
- FGFR3 (fibroblast growth factor receptor 3): ExTRI2 (2 up, 0 down); PMID 26318045
- FOXD3 (forkhead box D3): ExTRI2; PMID 34638777
- GLI1 (GLI family zinc finger 1): ExTRI2; PMID 21661123
- JUNB (JunB proto-oncogene, AP-1 transcription factor subunit): ExTRI2 (3 up, 0 down); PMID 37479694
- MMP2 (matrix metallopeptidase 2): ExTRI2; PMID 34278490
- MMP9 (matrix metallopeptidase 9): ExTRI2; PMID 34278490
- MYC (MYC proto-oncogene, bHLH transcription factor): ExTRI2; PMID 32922547, 37774522
- MYF5 (myogenic factor 5): ExTRI2 (3 up, 0 down); PMID 21211521
- NANOG (Nanog homeobox): ExTRI2; PMID 32922547
- NODAL (nodal growth differentiation factor): ExTRI2 (2 up, 0 down); PMID 29992973
- PAK4 (p21 (RAC1) activated kinase 4): ExTRI2; PMID 28577975
- PAX3 (paired box 3): ExTRI2; PMID 24815547
- POU5F1 (POU class 5 homeobox 1): ExTRI2 (5 up, 0 down); PMID 32922547, 26426078
- PTGS2 (prostaglandin-endoperoxide synthase 2): ExTRI2; PMID 27765529
- RUNX2 (RUNX family transcription factor 2): ExTRI2; PMID 33767130
- SNHG12 (small nucleolar RNA host gene 12): ExTRI2 (3 up, 0 down); PMID 34278490
- SOX2 (SRY-box transcription factor 2): ExTRI2; PMID 32922547
- SRC (SRC proto-oncogene, non-receptor tyrosine kinase): ExTRI2; PMID 34514099
- TGFB1 (transforming growth factor beta 1): ExTRI2; PMID 35390314
- UBE2C (ubiquitin conjugating enzyme E2 C): ExTRI2; PMID 37496990
- VIM (vimentin): ExTRI2; PMID 31649488

Repressed targets (10):
- AXIN2 (axin 2): ExTRI2; PMID 34099631
- CDH1 (cadherin 1): ExTRI2; PMID 31649488
- CXCL10 (C-X-C motif chemokine ligand 10): ExTRI2; PMID 27765529
- CXCL9 (C-X-C motif chemokine ligand 9): ExTRI2; PMID 27765529
- DRD1 (dopamine receptor D1): ExTRI2, TFactS, NTNU Curated, DoRothEA_A (0 up, 2 down); PMID 10984499
- FN1 (fibronectin 1): ExTRI2; PMID 27765529
- INPPL1 (inositol polyphosphate phosphatase like 1): ExTRI2 (0 up, 4 down); PMID 28857346, 33253503
- ISL2 (ISL LIM homeobox 2): ExTRI2; PMID 23678105
- STAT3 (signal transducer and activator of transcription 3): ExTRI2 (0 up, 3 down); PMID 32064600
- TCF4 (transcription factor 4): TRRUST; PMID 21908606

Targets with no sign in the literature, given a positive sign by the database's default rules (13):
- ABCC4 (ATP binding cassette subfamily C member 4 (PEL blood group)): ExTRI2; PMID 30197753
- ADCYAP1 (adenylate cyclase activating polypeptide 1): ExTRI2; PMID 35593471
- ADCYAP1R1 (ADCYAP receptor type I): ExTRI2; PMID 35593471
- AXIN1 (axin 1): ExTRI2; PMID 37774522
- CDKN2A (cyclin dependent kinase inhibitor 2A): HTRI; PMID 19340300
- GBX2 (gastrulation brain homeobox 2): ExTRI2; PMID 25178196
- MMP7 (matrix metallopeptidase 7): ExTRI2; PMID 37774522
- OVOL1 (ovo like transcriptional repressor 1): ExTRI2; PMID 27765529
- PAX2 (paired box 2): ExTRI2; PMID 25178196
- SHH (sonic hedgehog signaling molecule): ExTRI2; PMID 23678105
- SLC13A4 (solute carrier family 13 member 4): ExTRI2, TRRUST, NTNU Curated; PMID 23485456
- SLC6A4 (solute carrier family 6 member 4): ExTRI2, NTNU Curated; PMID 20676059
- TGIF1 (TGFB induced factor homeobox 1): ExTRI2; PMID 29391420
